MNXR187506: reaction in the MetaNetX namespace

Reaction: a reduced two electron carrier + O2 + hydroxydeoxyflexixanthin = dihydroxydeoxyflexixanthin + Acceptor + H2O
Not balanced or not checked.
Compounds:
- a reduced two electron carrier (MNXM36; metacycM:Donor-H2), H4*, charge 0, SMILES [H][*]([H])([H])[H]
- O2 (MNXM735438; chebi:15379), O2, charge 0, SMILES O=O
- hydroxydeoxyflexixanthin (MNXM818739; metacycM:CPD-20675), C40H56O2, charge 0, SMILES CC1=C(/C=C/C(C)=C/C=C/C(C)=C/C=C/C=C(C)/C=C/C=C(C)/C=C/C=C(C)/C=C/CC(C)(C)O)C(C)(C)CCC1O
- dihydroxydeoxyflexixanthin (MNXM818740; metacycM:CPD-20676), C40H56O3, charge 0, SMILES CC1=C(/C=C/C(C)=C/C=C/C(C)=C/C=C/C=C(C)/C=C/C=C(C)/C=C/C=C(C)/C=C/CC(C)(C)O)C(C)(C)CCC1(O)O
- Acceptor (MNXM8975; keggC:C00028)
- H2O (WATER; mnx:WATER), H2O, charge 0, SMILES [H]O[H]

The same reaction in each source database:
- MetaCyc RXN-19181: hydroxydeoxyflexixanthin + dioxygen + a reduced two electron carrier => dihydroxydeoxyflexixanthin + H2O + an oxidized electron carrier
- ModelSEED rxn47549: O2 + Donor-H2 + hydroxydeoxyflexixanthin = H2O + Acceptor + dihydroxydeoxyflexixanthin
